EC 3.1.26.11: tRNase Z (BRENDA) (part 3 of 4)

Hoelzle, A.; Fischer, S.; Heyer, R.; Schuetz, S.; Zacharias, M.; Walther, P.; Allers, T.; Marchfelder, A. Maturation of the 5S rRNA 5 end is catalyzed in vitro by the endonuclease tRNase Z in the archaeon H. volcanii (2008), RNA, 14, 928-937.
Organisms: Haloferax volcanii
Inhibitors (-): KCl 5S rRNA processing reaction, >100 mM in vitro
Names used: tRNase Z
Organism: strain H53, strain H119

Hopkinson, A.; Levinger, L. Effects of conserved D/T loop substitutions in the pre-tRNA substrate on tRNase Z catalysis (2008), RNA Biol., 5, 104-111.
Organisms: Homo sapiens
Substrates and products: pre-tRNA(Arg) + H2O -> ?; pre-tRNA(Val) + H2O -> ?
KM: 0.0000043 mM for pre-tRNA(Val); 0.000016 mM for pre-tRNA(Arg)
kcat: 0.27 s-1 for pre-tRNA(Val); 0.67 s-1 for pre-tRNA(Arg)
Names used: tRNase Z

Zhao, Z.; Su, W.; Yuan, S.; Huang, Y. Functional conservation of tRNase ZL among Saccharomyces cerevisiae, Schizosaccharomyces pombe and humans (2009), Biochem. J., 422, 483-492.
Organisms: Homo sapiens, Saccharomyces cerevisiae, Schizosaccharomyces pombe
Protein: trz2 (P87168), trz1 (Q10155) [Schizosaccharomyces pombe]
Substrates and products: overexpression of ELAC2 does not appreciably increase the levels of mature tRNALys(CUU) and tRNAVal(AAC) [Homo sapiens]; overexpression of trz1+ does not appreciably increase the levels of mature tRNALys(CUU) and tRNAVal(AAC) [Schizosaccharomyces pombe]; precursor tRNASer(UGA)-M + H2O -> mature tRNASer(UGA)-M (overexpression of ELAC2 increases the abundance of mature tRNASer(UGA)-M in strain yYH1) [Homo sapiens]; precursor tRNASer(UGA)-M + H2O -> mature tRNASer(UGA)-M (overexpression of wild-type trz1+ in yYH1 cells can cause an increase in nonsense suppression by tRNASer(UGA)-M1, but overexpression of trz1+ cannot overcome the requirement for Sla1p for maturation of tRNASer(UGA)-M) [Schizosaccharomyces pombe]; precursor tRNASer(UGA)-M + H2O -> mature tRNASer(UGA)-M + ? (overexpression of untagged TRZ1, but not FLAG-tagged TRZ1, increases the abundance of mature tRNASer(UGA)-M in strain yYH1) [Saccharomyces cerevisiae]
Function: malfunction (ELAC2 lacking a putative mitochondrial targeting signal (aa 1-30), but not ELAC2 lacking a putative nuclear localization signal (aa 28-35) can increase suppression of ade6-704 in strain yYH1) [Homo sapiens]; physiological function (humans contain one tRNaseZL encoded by the prostate-cancer susceptibility gene ELAC2. Wild-type overproduced from pREP4X, but not from pREP82X, can increase suppression of the UGA nonsense mutation ade6-704 in strain yYH1, through facilitating 3' end processing of the defective suppressor tRNA that mediates suppression. This is dependent on its endonucleolytic activity and its putative nuclear localization signal. Overexpression of ELAC1 cannot increase suppression. ELAC2 can rescue a temperature-sensitive allele of Schizosaccharomyces pombe trz1+, trz1-1, but not the trz1 null mutant) [Homo sapiens]; physiological function (Saccharomyces cerevisiae contains one tRNase ZL (long form) encoded by the trz1 gene. TRZ1 can complement a temperature-sensitive allele of Schizosaccharomyces pombe trz1+, trz1-1, but not the Schizosaccharomyces pombe trz1 null mutant. Overexpression of TRZ1 can increase suppression of the UGA nonsense mutation ade6-704 through facilitating 3' end processing of the defective suppressor tRNA that mediates suppression) [Saccharomyces cerevisiae]; physiological function (Schizosaccharomyces pombe contains two tRNase ZL (long form), encoded by trz1+ and trz2+. Both trz1+ and trz2+ are essential for growth. Ectopic expression of FLAG-tagged trz1+ and trz2+ can fully complement trz1+ and trz2+ disruption, respectively. Overexpression of trz2+ cannot increase suppression) [Schizosaccharomyces pombe]; physiological function (Schizosaccharomyces pombe contains two tRNase ZL (long form), encoded by trz1+ and trz2+. Both trz1+ and trz2+ are essential for growth. Trz1+ is required for cell viability in the absence of Sla1p, which is required for endonuclease-mediated maturation of pre-tRNA 3' ends. Overexpression of trz1+ can increase suppression of the UGA nonsense mutation ade6-704 through facilitating 3' end processing of the defective suppressor tRNA that mediates suppression, thus can promote defective tRNA 3' processing in vivo. Both Saccharomyces cerevisiae TRZ1 and human ELAC2 can complement a temperature-sensitive allele of Schizosaccharomyces pombe trz1+, trz1-1, but not the trz1 null mutant. Ectopic expression of FLAG-tagged trz1+ and trz2+ can fully complement trz1+ and trz2+ disruption, respectively. Wild-type cannot increase suppression in the absence of sla1+) [Schizosaccharomyces pombe]
Localisation: recombinant ELAC2 is localized to the nucleus of Schizosaccharomyces pombe [Homo sapiens]; the N-terminus of Trz2p contains a mitochondrial targeting signal (aa 1-38) [Schizosaccharomyces pombe]; Trz1p does not appear to contain a nuclear localization signal [Schizosaccharomyces pombe]
Variants: 1641insG (frameshift mutation of ELAC2, lacks the C-terminal half, cannot increase suppression of ade6-704 in strain yYH1) [Homo sapiens]; A541T (overexpression of this missense mutant of ELAC2 can increase suppression of ade6-704 in strain yYH1) [Homo sapiens]; D476A (overexpression of Trz2 in yYH1 cells does not result in an increase in nonsense suppression by tRNASer(UGA)-M1) [Schizosaccharomyces pombe]; D578A (overexpression in yYH1 cells does not result in an increase in nonsense suppression by tRNASer(UGA)-M1) [Schizosaccharomyces pombe]; H546A (ELAC2 mutation, cannot increase suppression of ade6-704 in strain yYH1) [Homo sapiens]; H574A (overexpression in yYH1 cells does not result in an increase in nonsense suppression by tRNASer(UGA)-M1) [Schizosaccharomyces pombe]; I572K (inactivates the protein) [Schizosaccharomyces pombe]; R781H (overexpression of this missense mutant of ELAC2 can increase suppression of ade6-704 in strain yYH1) [Homo sapiens]; S217L (overexpression of this missense mutant of ELAC2 can increase suppression of ade6-704 in strain yYH1) [Homo sapiens]; Y571L (mutation does not result in a temperature-sensitive phenotype) [Schizosaccharomyces pombe]
Molecular weight: 75900 Da (calculated from sequence) [Schizosaccharomyces pombe]; 90600 Da (calculated from sequence) [Schizosaccharomyces pombe]
Cloning: PCR products digested with XhoI/XmaI, and cloned into the XhoI/XmaI sites of pREP4X and pREP82X, creating pREP4X-f-TRZ1 and pREP82X-f-TRZ1, respectively. Overexpressed in sla1+ (yYH1) or isogenetic sla1DELTA (yAS110) cells. FLAG-tagged wild-type or untagged Trz1 overexpressed in the heterozygous diploid Schizosaccharomyces pombe strain trz1+/trz1DELTA [Saccharomyces cerevisiae]; PCR products for trz1+ digested with SalI and XmaI, and cloned between the SalI/XmaI sites of pREP4X (the full strength thiamine-repressible nmt1+ promoter) and the XhoI/XmaI sites pREP82X (the lowstrength thiamine-repressible nmt1+ promoter), yielding pREP4X-f-trz1 and pREP82X-f-trz1, respectively. Overexpression of wild-type trz1+ and mutants in yYH1 cells or in an isogenetic sla1DELTA strain (yAS110) [Schizosaccharomyces pombe]; PCR products for trz2+ digested with XhoI and XmaI, and cloned into the XhoI and XmaI sites of pREP82X and pREP4X, producing pREP82X-f-trz2 and pREP4X-f-trz2, respectively. PCR products for the 5' and 3' flanks of trz2+ cloned into the SacI/PstI sites and SalI/KpnI sites of pAF1, creating pAF1-trz2int [Schizosaccharomyces pombe]; PCR products of ELAC1 digested with XhoI and BamHI, and cloned between the XhoI/BamHI sites of pREP4X, producing pREP4X-f-ELAC1. PCR products of ELAC2 digested with XhoI and XmaI, and cloned between the XhoI/XmaI sites of pREP4X, generating pREP4X-f-ELAC2, pREP4X-f-ELAC2-S217L, pREP4X-f-ELAC2-A541T, pREP4X-f-ELAC2-R781H and pREP4X-f-ELAC2-1641insG, respectively. Overexpressed in sla1+ (yYH1) or isogenetic sla1DELTA (yAS110) cells. FLAG-tagged wild-type or mutants overproduced in the heterozygous diploid Schizosaccharomyces pombe strain trz1+/trz1DELTA [Homo sapiens]
Names used: Elac1 [Homo sapiens]; ELAC2 [Homo sapiens]; tRNase ZL [Homo sapiens, Saccharomyces cerevisiae, Schizosaccharomyces pombe]; TRZ1 [Saccharomyces cerevisiae, Schizosaccharomyces pombe]; TRZ2 [Schizosaccharomyces pombe]

Elbarbary, R.A.; Takaku, H.; Uchiumi, N.; Tamiya, H.; Abe, M.; Nishida, H.; Nashimoto, M. Human cytosolic tRNase ZL can downregulate gene expression through miRNA (2009), FEBS Lett., 583, 3241-3246.
Organisms: Homo sapiens
Function: physiological function (cytosolic tRNase ZL modulates gene expression through a subset of microRNAs in the cells. MiR-103 can form a hook structure to guide target RNA cleavage by cytosolic tRNase ZL in vitro. MiR-103 downregulates gene expression through directing mRNA cleavage by tRNase ZL)
Localisation: cytosol
Cloning: 293 and HeLa cells co-transfected with the tRNase ZL expression plasmid (+ZL), the tRNase ZS expression plasmid (+ZS), the tRNase ZL siRNA (-ZL), or the Ago2 siRNAs
Names used: long form of tRNase Z; tRNase ZL

Dutta, T.; Deutscher, M.P. Catalytic properties of RNase BN/RNase Z from Escherichia coli: RNase BN is both an exo- and endoribonuclease (2009), J. Biol. Chem., 284, 15425-15431.
Organisms: Escherichia coli
Substrates and products: bis(p-nitrophenyl)phosphate + H2O -> p-nitrophenol + p-nitrophenyl phosphate (displays efficient phosphodiesterase activity against bis(p-nitrophenyl) phosphate, which is unusual among the RNase Z family of enzymes); RNase BN is active on both double- and single-stranded RNA but duplex RNA is preferred. Displays a profound base specificity, showing no activity on runs of C residues. Digestion by RNase BN leads to 3-mers as the limit products, but the rate slows on molecules shorter than 10 nucleotides in length. RNase BN acts as a distributive exoribonuclease on some substrates, releasing mononucleotides and a ladder of digestion products. RNase BN also cleaves endonucleolytically, releasing 3' fragments as short as 4 nucleotides
Metals and ions: Cd2+ (with 0.2 mM, at 37°C, pH 7.4, 28% relative activity when compared to Co2+); Co2+ (100% relative activity at 0.2 mM); Cu2+ (with 0.2 mM, at 37°C, pH 7.4, 8% relative activity when compared to Co2+); Fe2+ (with 0.2 mM, at 37°C, pH 7.4, 34% relative activity when compared to Co2+); Mg2+ (with 0.2 mM, at 37°C, pH 7.4, 54% relative activity when compared to Co2+. When the existing metal ion of the apoenzyme is removed with EDTA, with 0.2 mM, at 37°C, pH 7.4, 15% relative activity when compared to Co2+ after 60 min of incubation); Mn2+ (with 0.2 mM, at 37°C, pH 7.4, 95% relative activity when compared to Co2+. When the existing metal ion of the apoenzyme is removed with EDTA, with 0.2 mM, at 37°C, pH 7.4, 23% relative activity when compared to Co2+ after 60 min of incubation); Zn2+ (with 0.2 mM, at 37°C, pH 7.4, 28% relative activity when compared to Co2+. When the existing metal ion of the apoenzyme is removed with EDTA, with 0.2 mM, at 37°C, pH 7.4, 26% relative activity when compared to Co2+ after 60 min of incubation)
Activators (+): EDTA (with 0.2 mM, at 37°C, pH 7.4, 11% relative activity when compared to Co2+)
Inhibitors (-): RNase BN is strongly inhibited by the presence of a 3'-CCA sequence or a 3'-phosphoryl group
Cloning: Escherichia coli strain BL21I-II-(DE3)/pLys carrying the pET-ElaC(His) plasmid
Purification: by centrifugation, on nickel column and by ultrafiltration
Names used: 3'-tRNase; Elac; RNase BN (RNase Z homologue); RNase Z

Levinger, L.; Hopkinson, A.; Desetty, R.; Wilson, C. Effect of changes in the flexible arm on tRNase Z processing kinetics (2009), J. Biol. Chem., 284, 15685-15691.
Organisms: Drosophila melanogaster
Protein: RNaseZ (Q8MKW7)
Function: physiological function flexible arm of tRNase Z consists of 35–40 residues in a globular, compact alphaalphabetabetaeta structure (the hand) extruded from the body of the enzyme and held apart from it by an extended two-stranded polypeptide stalk
Variants: DELTAFA deletion of the flexible arm (FA) hand close to its boundaries with the stalk does not interfere with stability and expression of tRNase ZL. DELTAFA hand variant has a Km ca. 100times higher and a kcat ca. 2times lower than wild-type tRNase Z; G196A/Pro201A increases in Km as compared to wild-type tRNase Z; G200A significant reductions in kcat as compared to wild-type tRNase Z; G209A increases in Km as compared to wild-type tRNase Z; I212A increases in Km as compared to wild-type tRNase Z; K207A increases in Km as compared to wild-type tRNase Z; K207A significant reductions in kcat as compared to wild-type tRNase Z; K214A/Lys218A significant reductions in kcat as compared to wild-type tRNase Z; L187A substitution of alanine causes Km to increase almost as much as deletion of the entire flexible arm hand, with barely any decrease in kcat. A higher concentration of L187A enzyme than that of wild-type tRNase Z has to be used to accommodate the lower catalytic efficiency of the variant; L206A increases in Km as compared to wild-type tRNase Z; a conserved leucine at the ascending stalk/hand boundary causes practically the same increase in Km as the hand deletion, thus nearly eliminating its ability to bind substrate. Km also increases with substitutions in theGP(alpha4-alpha5) loop and at other conserved residues in the flexible arm hand predicted to contact substrate. Substitutions that reduce kcat are clustered in the beta10-beta11 loop
Cloning: tRNase Z cDNA baculovirus-expressed from methionine 24 in insect Sf-9 cells
Purification: nickel chelate affinity purification of soluble tRNase Z
Names used: tRNase Z

Canino, G.; Bocian, E.; Barbezier, N.; Echeverria, M.; Forner, J.; Binder, S.; Marchfelder, A. Arabidopsis encodes four tRNase Z enzymes (2009), Plant Physiol., 150, 1494-1502.
Organisms: Arabidopsis thaliana
Protein: TRZ2 (Q8L633), TRZ1 (Q8LGU7)
Substrates and products: precursor tRNATyr + H2O -> tRNA + 3' trailer (all four recombinant tRNase Z proteins have tRNA 3'-processing activity); precursor tRNATyr + H2O -> tRNA + 3' trailer (all four recombinant tRNase Z proteins have tRNA 3'-processing activity. TrZL2 processes the precursor less efficiently, which may be due to the fact that this enzyme is difficult to express and only low amounts of recombinant protein can be obtained)
Function: malfunction (deletion of the chloroplastic TrZS2 gene results in an embryo-lethal phenotype); malfunction (The knockout TrZL1 mutant shows no visible phenotype); malfunction (The knockout TrZL2 and TrZS1 mutants show no visible phenotypes); physiological function (Arabidopsis encodes four tRNase Z, two short forms (TrZS1 and TrZS2) and two long forms (TrZL1 and TrZL2)); physiological function (Arabidopsis encodes four tRNase Z, two short forms (TrZS1 and TrZS2) and two long forms (TrZL1 and TrZL2). The mitochondrial tRNase Z protein TrZL2 cleaves tRNA-like elements that serve as processing signals in mitochondrial mRNA maturation); physiological function (Arabidopsis encodes four tRNase Z, two short forms (TrZS1 and TrZS2) and two long forms (TrZL1 and TrZL2). TrZL1 is the only tRNase Z responsible for the maturation of nuclear tRNAs. The mitochondrial tRNase Z proteins TrZL1 cleave tRNA-like elements that serve as processing signals in mitochondrial mRNA maturation)
Expression: up-regulated (all tRNase Z genes are expressed during all growth stages of Arabidopsis, in particular during the first stage of development (seedling) and at the start of flowering)
Localisation: chloroplast; cytoplasm (TrZS1); mitochondrion (TrZL2); nucleus
Source tissue: mRNAs corresponding to the tRNase Z proteins are found in all plant tissues. No significant variation between mRNA levels for TrZS1 and TrZL2; mRNAs corresponding to the tRNase Z proteins are found in all plant tissues. No significant variation between mRNA levels for TrZS1, TrZS2, TrZL1 and TrZL2
Cloning: TrZL1 cloned into pBluescript KS II, subcloned into the NotI/XhoI sites of pET29 and expressed in Escherichia coli BL21-AI cells; TrZS1 expressed as described previously. TrZL2 cloned into pBluescript KS II, subcloned into the pET29 expression vector previously digested with BamHI/XhoI and expressed in Escherichia coli Rosetta cells; TrZS2 cloned into the pUC18 vector, subcloned into the NcoI/XhoI sites of pET32 expression vector and expressed in Escherichia coli BL21-CodonPlus (DE3)-RIL cells as a fusion protein with both His and S tags
Purification: recombinant TrZS1 purified. TrZL2 protein purified using the S tag; TrZL1 protein purified using the S tag; TrZS2 protein purified using the S tag
Names used: tRNase Z; TrZL1; TrZL2; TrZS1; TrZS2

Elbarbary, R.A.; Takaku, H.; Uchiumi, N.; Tamiya, H.; Abe, M.; Takahashi, M.; Nishida, H.; Nashimoto, M. Modulation of gene expression by human cytosolic tRNase Z(L) through 5-half-tRNA (2009), PLoS ONE, 4, e5908.
Organisms: Homo sapiens
Substrates and products: PPM1F and DYNC1H1 mRNAs are genuine targets of tRNase ZL guided by 5'-half-tRNAGlu and the 28S rRNA fragment, respectively; pre-tRNAarg + H2O -> ? (cleavage by full-length tRNase ZL and DELTA30 tRNase ZL with the same efficiency)
Function: physiological function (cytosolic tRNase ZL modulates gene expression through 5'-half-tRNA. The tRNase ZL is likely to be involved in the p53 signaling pathway and apoptosis)
Expression: down-regulated (siRNA targeting the tRNase ZL mRNA)
Localisation: cytosol (DELTA30 tRNase ZL exists primarily in the cytosol); nucleus (full-length form is primarily present in the nuclear fraction)
Source tissue: A-549 cell; Hep-G2 cell; IMR-90 cell; 293 cell
Molecular weight: 94000 Da (DELTA30 tRNase ZL, Western blotting); 98000 Da (full-length tRNase ZL, Western blotting)
Cloning: histidine-tagged full-length and DELTA30 tRNase ZL proteins overexpressed from the expression plasmid pQE-80L in Escherichia coli strain Rosetta(DE3)pLysS. Full-length and DELTA30 tRNase ZL proteins also overexpressed from the expression plasmid pTYB11. 293 cells cotransfected with one of the pGL3 series plasmids and the expression plasmid pTK-b together with chemically synthesized 5'-half-tRNAGlu, the 28S rRNA fragment, the tRNase ZL or tRNase ZS expression plasmid, the tRNase ZL siRNA, or the four human Ago2 siRNAs
Purification: full-length and DELTA30 tRNase ZL recombinant proteins purified on nickel column or on chitin beads
Names used: long form of 3' tRNase; long form of tRNA 3' processing endoribonuclease; long form of tRNase Z; tRNase ZL

Hartmann, R.K.; Goessringer, M.; Spaeth, B.; Fischer, S.; Marchfelder, A. The making of tRNAs and more - RNase P and tRNase Z (2009), Prog. Mol. Biol. Transl. Sci., 85, 319-368.
Organisms: Aeropyrum pernix, Archaeoglobus fulgidus, Bacillus subtilis, Borreliella burgdorferi, Chlamydia trachomatis, Clostridium perfringens, Deinococcus radiodurans, Escherichia coli, Halobacterium sp., Haloferax volcanii, Lactococcus lactis, Methanocaldococcus jannaschii, Methanopyrus kandleri, Methanosarcina mazei, Methanothermobacter thermautotrophicus, Nanoarchaeum equitans, Pyrobaculum aerophilum, Pyrococcus abyssi, Pyrococcus furiosus, Saccharolobus solfataricus, Synechocystis sp. PCC 6803, Thermoplasma acidophilum, Thermotoga maritima, Treponema pallidum, Triticum aestivum
Substrates and products: bis(p-nitrophenyl)phosphate + H2O -> p-nitrophenol + p-nitrophenyl phosphate [Pyrococcus furiosus]; bis(p-nitrophenyl)phosphate + H2O -> p-nitrophenol + p-nitrophenyl phosphate (phosphodiesterase activity) [Escherichia coli]; can cleave 3' to the CCA motif [Thermotoga maritima]; cannot cleave substrates carrying a 3'-CCA motif [Bacillus subtilis]; involvement of tRNase Z in mRNA processing [Escherichia coli]; involvement of tRNase Z in pre-5S rRNA cleavage [Haloferax volcanii]; pre-tRNA + H2O -> ? (cleaves intron-containing tRNA precursors and 5'-extended pre-tRNAs) [Pyrococcus furiosus]; pre-tRNA + H2O -> ? (cleaves pre-tRNAs 3' to the discriminator. Pre-tRNA with 3'-trailers harboring partial CCA motifs (C and CC) are cleaved in vitro by Trz 3' to C and CC, respectively, whereas CCA-containing pre-tRNAs are not cleaved, but are bound to the enzyme) [Synechocystis sp. PCC 6803]; pre-tRNA + H2O -> ? (the glycine/proline-rich ZiPD exosite of tRNase Z takes part in the pre-tRNA binding, it is a flexible arm which protrudes from the main protein body) [Bacillus subtilis, Escherichia coli, Methanocaldococcus jannaschii]; pre-tRNA + H2O -> ? (the TM-type exosite of tRNase Z containing a cluster of 4-5 basic amino acid residues takes part in the pre-tRNA binding, it is a flexible arm which protrudes from the main protein body) [Thermotoga maritima]; S-D-lactoylglutathione + H2O -> ? (is a glyoxalase II substrate, tRNase Z has a broad substrate spectrum, is able to process a substrate belonging to a different subclass of the MBL family) [Pyrococcus furiosus]; thymidine 5'-p-nitrophenyl phosphate + H2O -> p-nitrophenol + TMP [Escherichia coli]
Metals and ions: Zn2+ (contains one Zn2+ ion per monomer) [Thermotoga maritima]; Zn2+ (shows two fully loaded catalytic sites, which may result from Zn2+ addition during crystallization) [Escherichia coli]; Zn2+ (the catalytic core of monomer A contains two Zn2+) [Bacillus subtilis]
Activators (+): is only active at low salt concentrations [Haloferax volcanii]
Inhibitors (-): a distortion of one metal-binding site inhibits Zn2+ binding to both metal binding sites in monomer B. Is inhibited by the presence of the CCA motif, maybe the loop between beta1 and beta2 is responsible for the inhibitory effect of CCA-containing tRNA precursors [Bacillus subtilis]; is inhibited by the presence of the CCA motif, maybe the loop between beta1 and beta2 is responsible for the inhibitory effect of CCA-containing tRNA precursors [Escherichia coli]; tRNase Z activity is not inhibited by the presence of long 5'-extensions [Pyrococcus furiosus]
Function: malfunction (in a mutant strain, the chromosomal tRNase Z gene is put under control of an IPTG-dependent promoter. Removal of IPTG from the culture medium results in complete growth inhibition, tRNase Z is essential for the organism. Downregulation of Trz expression leads to an accumulation of CCA-less pre-tRNAs in vivo) [Bacillus subtilis]; malfunction (strains with simultanoeus deletion of genes from RNases II, Z, D, T and PH are not viable, but cells survive when only one of these genes is active) [Escherichia coli]; physiological function (is not essential for cell viability, role in RNA metabolism. May also work as a backup 3'-maturation enzyme for pre-tRNAs with incorrect nucleotides incorporated into the CCA triplet) [Escherichia coli]; physiological function (is required for maturation of pre-tRNAs lacking a CCA motif and is thus essential for cell viability) [Bacillus subtilis]
Subunits: homodimer (crystallography) [Bacillus subtilis, Escherichia coli, Thermotoga maritima]
Crystal structure: the enzyme forms a homodimer, the monomeric subunits are arranged in head-to-head fashion. The monomers concertedly build an active site cleft which is capable of accommodating single-stranded RNA [Bacillus subtilis, Escherichia coli, Thermotoga maritima]
Names used: Elac [Escherichia coli]; RNase BN [Escherichia coli]; RNase Z [Chlamydia trachomatis, Bacillus subtilis, Escherichia coli, Triticum aestivum, Methanothermobacter thermautotrophicus, Pyrococcus furiosus, Lactococcus lactis, Haloferax volcanii, Thermoplasma acidophilum, Saccharolobus solfataricus, Clostridium perfringens, Methanocaldococcus jannaschii, Archaeoglobus fulgidus, Methanopyrus kandleri, Thermotoga maritima, Deinococcus radiodurans, Treponema pallidum, Methanosarcina mazei, Borreliella burgdorferi, Pyrobaculum aerophilum, Synechocystis sp. PCC 6803, Halobacterium sp., Aeropyrum pernix, Pyrococcus abyssi, Nanoarchaeum equitans]; tRNase Z [Chlamydia trachomatis, Bacillus subtilis, Escherichia coli, Triticum aestivum, Methanothermobacter thermautotrophicus, Pyrococcus furiosus, Lactococcus lactis, Haloferax volcanii, Thermoplasma acidophilum, Saccharolobus solfataricus, Clostridium perfringens, Methanocaldococcus jannaschii, Archaeoglobus fulgidus, Methanopyrus kandleri, Thermotoga maritima, Deinococcus radiodurans, Treponema pallidum, Methanosarcina mazei, Borreliella burgdorferi, Pyrobaculum aerophilum, Synechocystis sp. PCC 6803, Halobacterium sp., Aeropyrum pernix, Pyrococcus abyssi, Nanoarchaeum equitans]; Trz [Thermotoga maritima]; zinc-dependent phosphodiesterase [Escherichia coli]; ZiPD [Escherichia coli]

Gan, X.; Yang, J.; Li, J.; Yu, H.; Dai, H.; Liu, J.; Huang, Y. The fission yeast Schizosaccharomyces pombe has two distinct tRNase ZLs encoded by two different genes and differentially targeted to the nucleus and mitochondria (2011), Biochem. J., 435, 103-111.
Organisms: Schizosaccharomyces pombe
Protein: genes sptrz1+ and sptrz2+, isozymes SpTrz1p and SpTrz2p
Substrates and products: pre-tRNAArg + H2O -> tRNAArg + 3'-leader of tRNA
Function: Schizosaccharomyces pombe contains two candidate tRNase ZLs encoded by the essential genes sptrz1+ and sptrz2+
Localisation: mitochondrion (isozyme SpTrz2p, is a mitochondrial protein with an N-terminal MTS,mitochondrial-targeting signal); nucleus (isozyme SpTrz1p, localizes to the nucleus and has a simian virus 40 nuclear localization signal-like structure at its N-terminus, which contains four consecutive arginine and lysine residues between residues 208 and 211 that are critical for the NLS function)
pH optimum: 7.4 (assay at)
Temperature optimum: 30 °C (assay at)
Cloning: functional expression of isozymes in Schizosaccharomyces pombe cells
Names used: SpTrz1p; SpTrz2p; tRNase ZL

Dutta, T.; Deutscher, M.P. Mode of action of RNase BN/RNase Z on tRNA precursors: RNase BN does not remove the CCA sequence from tRNA (2010), J. Biol. Chem., 285, 22874-22881.
Organisms: Escherichia coli
Metals and ions: Mg2+ (required)
Inhibitors (-): presence of a 3'-terminal CCA sequence inhibits RNase BN
Function: physiological function (in addition to tRNase Z, RNase BN of Escherichia coli can act on tRNA precursors containing or lacking a CCA sequence and that it can do so as either an exoribonuclease or an endoribonuclease, overview. Addition of Co2+ results in higher activity and predominantly exoribonucleolytic activity, whereas in the presence of Mg2+ RNase BN is primarily an endoribonuclease. Certain tRNA precursors are extremely poor substrates, overview)
pH optimum: 6.5-7.5 (assay at)
Temperature optimum: 37 °C (assay at)
Names used: 3'-tRNase; RNase Z

Rossmanith, W. Localization of human RNase Z isoforms: dual nuclear/mitochondrial targeting of the ELAC2 gene product by alternative translation initiation (2011), PLoS ONE, 6, e19152.
Organisms: Homo sapiens
Protein: genes ELAC1 and ELAC2, two isozymes
Function: physiological function (RNase Z is an endonuclease responsible for the removal of 39 extensions from tRNA precursors, an essential step in tRNA biogenesis. Human cells contain a long form RNase ZL, encoded by ELAC2, and a short form RNase ZS, ELAC1. Isozyme RNase ZL is the enzyme involved in both, nuclear and mitochondrial tRNA 39 end maturation)
Localisation: cytosol (isozyme RNase ZS); mitochondrion (isozyme RNase ZL, alternative translation initiation is responsible for the dual targeting of RNase ZL); nucleus (isozyme RNase ZL, alternative translation initiation is responsible for the dual targeting of RNase ZL)
Cloning: expression of EGFP-tagged isozymes in HEK 293 cells. Alternative translation initiation is responsible for the dual targeting of RNase ZL. Due to the unfavorable context of the first AUG of ELAC2, translation apparently also starts from the second AUG, whereby the mitochondrial targeting sequence is lost and the protein is instead routed to the nucleus
Names used: tRNase Z

Brzezniak, L.; Bijata, M.; Szczesny, R.; Stepien, P. Involvement of human ELAC2 gene product in 3' end processing of mitochondrial tRNAs (2011), RNA Biol., 8, 616-626.
Organisms: Homo sapiens
Protein: gene ELAC2
Substrates and products: mt-pre-tRNAArg + H2O -> mt-tRNAArg + 3'-leader of tRNA; mt-pre-tRNAGlu + H2O -> mt-tRNAGlu + 3'-leader of tRNA; mt-pre-tRNAGly + H2O -> mt-tRNAGly + 3'-leader of tRNA; mt-pre-tRNALeu + H2O -> mt-tRNALeu + 3'-leader of tRNA; mt-pre-tRNALys + H2O -> mt-tRNALys + 3'-leader of tRNA; mt-pre-tRNAVal + H2O -> mt-tRNAVal + 3'-leader of tRNA
Function: malfunction (silencing of the gene MRPP1 encoding a subunit of the enzyme leads to inhibition of both 5' and 3' processing); physiological function (accurate tRNA processing in crucial for mitochondrial genom expression. ELAC2 functions as a mitochondrial tRNase, it cleaves preferentially molecules already processed by mtRNase P)
Localisation: mitochondrion (isozyme ELAC2)

Xie, X.; Dubrovskaya, V.; Yacoub, N.; Walska, J.; Gleason, T.; Reid, K.; Dubrovsky, E.B. Developmental roles of Drosophila tRNA processing endonuclease RNase ZL as revealed with a conditional rescue system (2013), Dev. Biol., 381, 324-340.
Organisms: Drosophila melanogaster
Function: malfunction (RNZED24 knockout mutation causes early larval lethality. RNaseZ knockout completely blocks tRNA maturation without diminishing the abundance of mature tRNA molecules, affects the nuclear-cytoplasmic distribution of tRNA, decreases cell proliferation but not cell survival, and affects maginal disc growth autonomously); physiological function (RNase Z activity is essential for all phases of fly development that involve cell division, including growth of adult tissue progenitors during larval and metamorphic stages, and gametogenesis in adults)
Source tissue: central nervous system (predominant expression during the third larval instar); fat body; gonad; gut; larva; prepupa; salivary gland; testis
Names used: RNase ZL; RNaseZ

Dutta, T.; Malhotra, A.; Deutscher, M.P. Exoribonuclease and endoribonuclease activities of RNase BN/RNase Z both function in vivo (2012), J. Biol. Chem., 287, 35747-35755.
Organisms: Bacillus subtilis, Bacillus subtilis 168
Protein: rnz (P54548) [Bacillus subtilis, Bacillus subtilis 168]
Substrates and products: pre-tRNAAla + H2O -> ? [Bacillus subtilis, Bacillus subtilis 168]; pre-tRNACys + H2O -> ? [Bacillus subtilis, Bacillus subtilis 168]; pre-tRNATyr + H2O -> ? [Bacillus subtilis, Bacillus subtilis 168]
Names used: RNase Z [Bacillus subtilis]

Zhang, X.; Zhao, Q.; Huang, Y. Partitioning of the nuclear and mitochondrial tRNA 3-end processing activities between two different proteins in Schizosaccharomyces pombe (2013), J. Biol. Chem., 288, 27415-27422.
Organisms: Schizosaccharomyces pombe, Schizosaccharomyces pombe YHL6381
Substrates and products: pre-tRNAarg + H2O -> ? [Schizosaccharomyces pombe, Schizosaccharomyces pombe YHL6381]; pre-tRNALys + H2O -> ? [Schizosaccharomyces pombe, Schizosaccharomyces pombe YHL6381]; pre-tRNAVal + H2O -> ? [Schizosaccharomyces pombe, Schizosaccharomyces pombe YHL6381]
Function: malfunction (enzyme inactivation compromises nuclear and mitochondrial tRNA 3'-end processing) [Schizosaccharomyces pombe]; physiological function (Schizosaccharomyces pombe has two tRNase Z genes, trz1 and trz2, required for nuclear and mitochondrial tRNA 3'-end processing, respectively. In addition, trz2 is also involved in generation of the 5'-ends of other mitochondrial RNAs, whose 5'-ends coincide with the 3'-end of tRNA) [Schizosaccharomyces pombe]
Localisation: mitochondrion (isoform Trz2) [Schizosaccharomyces pombe]; nucleus (isoform Trz1) [Schizosaccharomyces pombe]
Names used: RNase Z [Schizosaccharomyces pombe]; tRNase ZL (long form) [Schizosaccharomyces pombe]; TRZ1 [Schizosaccharomyces pombe]; TRZ2 [Schizosaccharomyces pombe]

Long, T.; Guo, D.; He, D.; Shen, W.; Li, X. The tRNA 3-end processing enzyme tRNase Z2 contributes to chloroplast biogenesis in rice (2013), J. Integr. Plant Biol., 55, 1104-1118.
Organisms: Oryza sativa
Substrates and products: pre-tRNAGlu + H2O -> ?
Function: malfunction (disruption of TRZ2 is responsible for a mutant albino phenotype with deficient chlorophyll content); physiological function (the tRNA 3' processing activity of tRNase Z2 contributes to chloroplast biogenesis)
Localisation: chloroplast
Source tissue: callus (preferred expression); leaf (preferred expression); leaf sheath (preferred expression); panicle; root; stem
Cloning: expressed in Escherichia coli BL21(DE3) cells
Purification: Ni-NTA agarose column chromatography
Names used: tRNase Z2; TRZ2